Type: protein
Organism: Homo sapiens

Targets:
[this protein] is a component of NSL histone acetyltransferase (complex). PMID 20018852
[this protein] up-regulates the activity of G6PD by glycosylation at Ser84. PMID 26399441
[this protein] up-regulates the activity of PYGL by glycosylation at Ser430. PMID 34939084
[this protein] up-regulates the activity of TET1 by glycosylation. PMID 23729667
[this protein] up-regulates the activity of YAP1 by glycosylation at Ser109. PMID 34155345
[this protein] down-regulates the activity of PFK (protein family) by glycosylation. PMID 22923583
[this protein] down-regulates the activity of PFKL by glycosylation at Ser529. PMID 22923583
[this protein] down-regulates the activity of PFKM by glycosylation at Ser530. PMID 26399441
[this protein] down-regulates the activity of PFKP by glycosylation at Ser540. PMID 26399441

Regulator: OGT
Identifier: O15294
Protein name: UDP-N-acetylglucosamine--peptide N-acetylglucosaminyltransferase 110 kDa subunit